PRDX6 (Homo sapiens): relations recorded in Comparative Toxicogenomics Database
This database curates links between chemicals and genes. Its gene-to-gene pairs are inferred by rule, often only because both genes are linked to the same chemical, so the cited papers may not show a direct effect.

PRDX6 catalyses a step that precedes the step catalysed by IL1B [PMID 21166495].
PRDX6 changes the state of ATP5PF [PMID 15949477, 21166495]; BCL2 [PMID 17136320, 21166495]; BID [PMID 19464277, 21166495, 23660334]; CASP3 [PMID 19464277, 21166495, 23660334, 26884717]; IL2 [PMID 21166495, 22429591]; MMP2 [PMID 11929863, 17561096, 21166495]; PARP1 [PMID 21166495, 24100277]; PRNP [PMID 19697239, 21166495]; PTK2 [PMID 16124896, 17888894, 19464277, 21166495, 22440610, 22710416 and 2 more]; TP53 [PMID 17136320, 21166495, 22886373].
PRDX6 controls consumption of ethanol [PMID 21166495].
PRDX6 controls production of reactive oxygen species [PMID 21166495].
PRDX6 has its expression controlled by NAT10 [PMID 35877022]; PRDX4 [PMID 20446767].
PRDX6 has its state changed by ATOX1 [PMID 15359738, 32278528]; ATP7A [PMID 11350187, 14985339, 15359738, 15467011, 15923132, 21336677 and 5 more]; ATP7B [PMID 15359738, 16549536, 24368744, 24522273, 32278528]; CLDN3 [PMID 15359738, 23053666]; CLDN4 [PMID 15359738, 23053666]; FLOT1 [PMID 22669515, 25895662]; FLOT2 [PMID 22669515, 25895662]; MTHFR [PMID 15359738, 24583748]; OGA; SCO1 [PMID 15359738, 21563821]; SCO2 [PMID 15359738, 21563821, 23345593]; SELENBP1 [PMID 15359738, 23720494]; SLC31A1 [PMID 15359738, 25594011, 32278528]; SLC31A2 [PMID 15359738, 24522273]; SMIM1 [PMID 15359738, 23720494].
PRDX6 is affected by 1,2-naphthoquinone; 17beta-hydroxy-17-methylestra-4,9,11-trien-3-one [PMID 17152098]; 4,4'-sulfonyldiphenol [PMID 34186270]; 5-aza-2'-deoxycytidine [PMID 17630775]; Arsenic [PMID 19945496]; Bisphenol B [PMID 34186270]; CGP 52608 [PMID 28238834]; Copper; L-methionine [PMID 17116298]; Mercury [PMID 16823088]; Resveratrol [PMID 23724044]; acrylamide [PMID 32763439]; aflatoxin B1 [PMID 27153756]; all-trans-retinoic acid [PMID 33167477]; aristolochic acid A [PMID 33212167]; benzo[a]pyrene [PMID 27901495]; bisphenol A [PMID 28273538, 33376534, 34186270, 37567409]; bisphenol F [PMID 34186270]; cadmium atom [PMID 16440303]; cadmium dichloride [PMID 16440303, 20719421, 32512071]; capsaicin [PMID 18991268]; copper(II) oxide [PMID 25470785]; cumene hydroperoxide [PMID 11295360]; dexamethasone [PMID 25047013]; diuron [PMID 35967413].
PRDX6 is affected by doxorubicin [PMID 21463615, 29803840]; emodin [PMID 16045814]; enzyme inhibitor [PMID 23301498]; ethanol [PMID 20621659]; homocysteine [PMID 17116298]; hydrogen peroxide [PMID 11295360]; ibuprofen [PMID 18351690]; ivermectin [PMID 32959892]; obeticholic acid [PMID 27939613]; okadaic acid [PMID 19397276]; paraquat [PMID 26447207]; perfluorooctanoic acid [PMID 26879310, 37422089]; quartz [PMID 27917503]; ribonucleotide; silicon dioxide [PMID 25895662]; sodium arsenite [PMID 21925251]; streptozocin; tert-butyl hydroperoxide [PMID 11295360]; valproic acid [PMID 15901671, 23179753]; vorinostat [PMID 20543569].
PRDX6 is in a complex with RORA.